# Cytochrome c oxidase, cbb3-type, CcoO subunit (ccoO2, PA1556); also called ccoO; fixO

Organism: Pseudomonas aeruginosa PAO1
Location: Cytoplasmic
Specific function: cytochrome-c oxidase activity, heme binding, electron carrier activity

## Gene Ontology
Function: cytochrome-c oxidase activity; heme binding; electron carrier activity